Pathway: S-layer biogenesis
Organism: Methanocaldococcus jannaschii (strain ATCC 43067 / DSM 2661 / JAL-1 / JCM 10045 / NBRC 100440) (Methanococcus jannaschii)

Class: Cell surface structure biogenesis

Member: Dolichyl-phosphooligosaccharide-protein glycotransferase, gene aglB (MJ1525), UniProt Q58920, EC 2.4.99.21
  an archaeal dolichyl phosphooligosaccharide + [protein]-L-asparagine = an archaeal dolichyl phosphate + a glycoprotein with the oligosaccharide chain attached by N-beta-D-glycosyl linkage to a protein L-asparagine.
  Cofactors: Mn(2+), Mg(2+)
  Location: Cell membrane; Multi-pass membrane protein
  Evidence for the pathway: by similarity
